Hookworm disease
KEGG disease H01092
Category: Parasitic infectious disease

Human hookworm disease is a chronic intestinal nematode infection most commonly caused by Ancylostoma duodenale and Necator americanus, which are transmitted via skin contact with fecally contaminated soil. The major clinical features are anemia and malnutrition. Humans may also be incidentally infected by the zoonotic hookworms, the most common being A. braziliense and A. caninum, which can cause cutaneous larva migrans.

[Pathogens]
  Ancylostoma duodenale
  Necator americanus
  Ancylostoma braziliense
  Ancylostoma caninum

[Drugs]
  Mebendazole

[Subgroups]
  Ancylostomiasis
  Necatoriasis
  Cutaneous larva migrans

[Classification]
  Human diseases in ICD-11 classification > 01 Certain infectious or parasitic diseases > Parasitic diseases > Helminthiases > Diseases due to nematodes > 1F68  Hookworm diseases
  Genome-based classification of infectious diseases > Parasitic infections (animals) > Infections caused by nematodes

[Cross-references]
  ICD-11: 1F68
  MeSH: D006725

[References]
  Bungiro R and Cappello M. Hookworm infection: new developments and prospects for control. Curr Opin Infect Dis 17:421-6 (2004) doi:10.1097/00001432-200410000-00006
  Quinnell RJ et al. The immunoepidemiology of human hookworm infection. Parasite Immunol 26:443-54 (2004) doi:10.1111/j.0141-9838.2004.00727.x
  Bowman DD et al. Hookworms of dogs and cats as agents of cutaneous larva migrans. Trends Parasitol 26:162-7 (2010) doi:10.1016/j.pt.2010.01.005
  Barrett ADT and Stanberry L (ed). Vaccines for Biodefense and Emerging and Neglected Diseases Elsevier (2009)
  Goldman L and Schafer AI (ed). Goldman's Cecil Medicine (24th edition) Elsevier (2012) doi:10.1016/C2009-0-42832-0
